Reaction: biliverdin IXbeta + Fe(2+) + 3 A + CO + 3 H2O = 3 AH2 + heme b + 3 O2
Not balanced or not checked.
Compounds:
- biliverdin IXbeta (MNXM1100685; chebi:136509), C33H32N4O6, charge -2, SMILES C=CC1=C(/C=C2\NC(=O)C(C=C)=C2C)NC(/C=C2\N=C(/C=C3\NC(=O)C(C)=C3CCC(=O)[O-])C(CCC(=O)[O-])=C2C)=C1C
- Fe(2+) (MNXM1370983; chebi:29033), Fe, charge 2, SMILES [Fe+2]
- A (MNXM35; chebi:13193), H4*, charge 0, SMILES [H][*]([H])([H])[H]
- CO (MNXM726637; chebi:17245), CO, charge 0, SMILES [C-]#[O+]
- H2O (WATER; mnx:WATER), H2O, charge 0, SMILES [H]O[H]
- AH2 (MNXM1105763; chebi:17499), H4*, charge 0, SMILES [H][*]([H])([H])[H]
- heme b (MNXM249; chebi:60344), C34H30FeN4O4, charge -2, SMILES C=CC1=C(C)C2=CC3=C(C=C)C(C)=C4C=C5C(C)=C(CCC(=O)[O-])C6=[N+]5[Fe-2]5(N7C(=CC1=[N+]25)C(C)=C(CCC(=O)[O-])C7=C6)N43
- O2 (MNXM735438; chebi:15379), O2, charge 0, SMILES O=O

The same reaction in each source database:
- Rhea: heme b + 3 AH2 + 3 O2 + 2 H(+) = biliverdin IXbeta + CO + Fe(2+) + 3 A + 3 H2O

Names: heme oxygenase (biliverdin-IX-beta and delta-forming)
EC numbers: 1.14.99.58 (heme oxygenase (biliverdin-IX-beta and delta-forming))
Source identifiers: Rhea 52228
MetaNetX MNXR169829
